Caption: The Kss1 MAPK that regulates Kss1 pathway is responsible for filamentous growth contains T-E-Y motif in the activation loop domain. The Fus3 MAPK which responsible for mating and cell cycle arrest contains T-E-Y motif in its activation loop domain while Mpk1 which is responsible for cell wall remodeling, contains T-E-Y motif in the activation loop domain. The Hog1 which is responsible for hyperosmosis mediated glycerol synthesis contains T-G-Y motif. The Smk1 which regulates meiosis and sporulation pathway contains T-N-Y motif in the activation loop domain. This suggests that, different signaling pathways mediated by different fungal MAPKs are may be due to presence of different activation loop motifs. The activation loop motif play crucial role in mediating different signaling pathways in fungi.
Paper: Genome-Wide Identification of Mitogen-Activated Protein Kinase Gene Family across Fungal Lineage Shows Presence of Novel and Diverse Activation Loop Motifs. Tapan Kumar Mohanta, et al. PLoS One. 2016;11(2):e0149861. PMC4769017, F8
Pathway figure: Genome-Wide Identification of Mitogen-Activated Protein Kinase Gene Family across Fungal Lineage Shows Presence of Novel and Diverse Activation Loop Motifs
